Reaction: ADP-beta-D-ribose (MNXM1104545) + phosphate (MNXM9) = alpha-D-ribofuranose 5-phosphate (MNXM1363910) + H(+) (MNXM1) + ADP (MNXM40333)
Mass and charge balanced.
Compounds:
- ADP-beta-D-ribose (MNXM1104545; chebi:191409), C15H23N5O14P2, charge 0, SMILES NC1=C2N=CN([C@@H]3O[C@H](COP(=O)(O)OP(=O)(O)OC[C@H]4O[C@@H](O)[C@H](O)[C@@H]4O)[C@@H](O)[C@H]3O)C2=NC=N1
- phosphate (MNXM9; chebi:43474), HO4P, charge -2, SMILES [H]OP(=O)([O-])[O-]
- alpha-D-ribofuranose 5-phosphate (MNXM1363910; chebi:18189), C5H11O8P, charge 0, SMILES O=P(O)(O)OC[C@H]1O[C@H](O)[C@H](O)[C@@H]1O
- H(+) (MNXM1; mnx:PROTON), H, charge 1, SMILES [H+]
- ADP (MNXM40333; chebi:456216), C10H12N5O10P2, charge -3, SMILES NC1=NC=NC2=C1N=CN2[C@@H]1O[C@H](COP(=O)([O-])OP(=O)([O-])[O-])[C@@H](O)[C@H]1O

The same reaction in each source database:
- KEGG: ADP + D-Ribose 5-phosphate <=> Orthophosphate + ADP-ribose
- Rhea: D-ribose 5-phosphate + ADP + H(+) = ADP-D-ribose + phosphate
- ModelSEED: ADP + ribose-5-phosphate = Phosphate + ADPribose
- ModelSEED: ADP + alpha-D-Ribose 5-phosphate = Phosphate + ADPribose

Names: ADP:D-ribose-5-phosphate adenylyltransferase; ADP ribose phosphorylase; R01052; Ribose-5-phosphate adenylyltransferase; adenosine diphosphoribose phosphorylase; ribose-5-phosphate adenylyltransferase; rxn73_p
EC numbers: 2.7.7.35 (ADP ribose phosphorylase)
Source identifiers: KEGG R01052, Rhea 14529, ModelSEED rxn00773, ModelSEED rxn14360, ModelSEED rxn15111, ModelSEED rxn33061
MetaNetX MNXR152047
